Pathway: ectoine biosynthesis
Organism: Vibrio atlanticus (strain LGP32) (Vibrio splendidus (strain Mel32))

Class: Amine and polyamine biosynthesis

Sub-pathway: L-ectoine from L-aspartate 4-semialdehyde
Step 3 of 3: L-ectoine synthase, gene ectC (VS_II0068), UniProt B7VQ39, EC 4.2.1.108
  (2S)-4-acetamido-2-aminobutanoate = L-ectoine + H2O [RHEA:17281]
  Function: Catalyzes the circularization of gamma-N-acetyl-alpha,gamma-diaminobutyric acid (ADABA) to ectoine (1,4,5,6-tetrahydro-2-methyl-4-pyrimidine carboxylic acid), which is an excellent osmoprotectant.
  Evidence for the pathway: by sequence model
